LRRK1: innate immunity interactions
Curated in InnateDB. Organism: Homo sapiens.

LRRK1 interacts with POLR2F (transcriptional regulation; LRRK1 dna). chromatin immunoprecipitation assay, lymphocyte, Burkitt lymphoma cell line, PMID 23994473